# S-methyl-5'-thioadenosine deaminase
EC 3.5.4.31
Class: Hydrolases > Acting on carbon-nitrogen bonds, other than peptide bonds > In cyclic amidines
Systematic name: S-methyl-5'-thioadenosine amidohydrolase
Also called: MTA deaminase; 5-methylthioadenosine deaminase

Reaction:
* S-methyl-5'-thioadenosine + H2O = S-methyl-5'-thioinosine + NH3

Reactions in KEGG:
* 5'-Methylthioadenosine + H2O <=> 5'-S-Methyl-5'-thioinosine + Ammonia (R09660)

Substrates:
* S-methyl-5'-thioadenosine; H2O

Products:
* S-methyl-5'-thioinosine; NH3

Pathways:
* Cysteine and methionine metabolism (map00270)
* Metabolic pathways (map01100)

Comment:
* The enzyme from Thermotoga maritima also functions as S-adenosylhomocysteine deaminase (EC 3.5.4.28) and has some activity against adenosine. Adenosine 5'-phosphate and S-adenosyl-L-methionine (SAM) are not substrates.

Orthologs:
* 5-methylthioadenosine/S-adenosylhomocysteine deaminase (mtaD, K12960)

History:
* EC 3.5.4.31 created 2011

References:
* Hermann JC et al. Structure-based activity prediction for an enzyme of unknown function. Nature 448:775-9 (2007) PMID:17603473
